Reaction: 3 PMF [side 1] + NADH [side 1] + Plastoquinone [side 2] = 3 PMF [side 2] + Plastoquinol [side 2] + NAD(+) [side 1]
Not balanced or not checked. Transport between compartments.
Compounds:
- PMF (MNXM01; mnx:PMF), H, charge 1, SMILES [H+]
- NADH (MNXM10; chebi:57945), C21H27N7O14P2, charge -2, SMILES NC(=O)C1=CN([C@@H]2O[C@H](COP(=O)([O-])OP(=O)([O-])OC[C@H]3O[C@@H](N4C=NC5=C4N=CN=C5N)[C@H](O)[C@@H]3O)[C@@H](O)[C@H]2O)C=CC1
- Plastoquinone (MNXM145596; biggM:pq)
- Plastoquinol (MNXM145595; biggM:pqh2)
- NAD(+) (MNXM8; chebi:57540), C21H26N7O14P2, charge -1, SMILES NC(=O)C1=CC=C[N+]([C@@H]2O[C@H](COP(=O)([O-])OP(=O)([O-])OC[C@H]3O[C@@H](N4C=NC5=C4N=CN=C5N)[C@H](O)[C@@H]3O)[C@@H](O)[C@H]2O)=C1

The same reaction in each source database:
- BiGG: Nicotinamide adenine dinucleotide [cytosol] + 3 H+ [periplasm] + Plastoquinol [periplasm] = 4 H+ [cytosol] + Nicotinamide adenine dinucleotide - reduced [cytosol] + Plastoquinone [periplasm]
- BiGG: Nicotinamide adenine dinucleotide [cytosol] + 3 H+ [u] + Plastoquinol [u] = 4 H+ [cytosol] + Nicotinamide adenine dinucleotide - reduced [cytosol] + Plastoquinone [u]

Names: NAD(P)H dehydrogenase (plastoquinone-8 & 3 protons) (periplasm); NAD(P)H dehydrogenase (plastoquinone-8 & 3 protons) (tilacoide)

Source identifiers: BiGG NDH1_2p, BiGG NDH1_2u
MetaNetX MNXR101923
